CDC45 (cell division cycle 45 homolog (S. cerevisiae))
Signalling relations curated in SPIKE. Organism: Homo sapiens.

Member of: Cdc45:CDK:DDK:Mcm10:pre-replicative complex (complex)
Upstream: TOPBP1 activates (+) CDC45 by physical interaction [Schmidt 2008, PMID 17887956]
Interacts with: PPP4C (Y2H) [PMID 17145710, 17353931]; ORC3 [PMID 15232106]; MCM3 (IP) [PMID 16189514]; MCM7 (IP) [PMID 16189514]; ORC5 (Y2H) [PMID 15232106, 17145710]; MCM10 (IP) [PMID 15232106, 16189514]; CIAO1 (Y2H) [PMID 17145710, 17353931]; TSC22D1 (Y2H) [PMID 17145710, 17353931]; CDKN1A (IP) [PMID 15232106, 16189514]; CDKN2A (Y2H) [PMID 15232106, 17145710]